ModE3 regulon
Leptothrix cholodnii SP-6, RegPrecise 3

Biological process: Tungsten homeostasis
Effector: Tungsten
Regulator family: ModE
Regulator locus tag: Lcho_1822
Regulog: ModE3 - Comamonadaceae
Regulator type: Transcription factor
Regulation mode: repressor (activator)
Size: 12 genes in 2 operons
Method: comparative genomics reconstruction; positions are relative to the first gene's start codon

Regulated operons:
- fdoX-fdoG-fdoH-fdoY-fdoI-fdoZ-fdhD. Site: ATATGCAGGCCTTTGCATGG at -39 (score 5.5). Genes: fdoX (Lcho_3729): Putative subunit of formate dehydrogenase; fdoG (Lcho_3728): Formate dehydrogenase-O, major subunit (EC 1.2.1.2); fdoH (Lcho_3727): Formate dehydrogenase-O, iron-sulfur subunit (EC 1.2.1.2); fdoY (Lcho_3726): Putative subunit of formate dehydrogenase; fdoI (Lcho_3725): Formate dehydrogenase-O, gamma subunit (EC 1.2.1.2); fdoZ (Lcho_3724): Putative subunit of formate dehydrogenase; fdhD (Lcho_3723): Formate dehydrogenase chain D (EC 1.2.1.2).
- Ajs_3943-Ajs_3944-Ajs_3945-Ajs_3946-Ajs_3947. Site: CTATGCAGATGATTGCATAG at -91 (score 6.2). Genes: Ajs_3943 (Lcho_1816): NADH-dependent dehydrogenase, iron-sulfur binding protein; Ajs_3944 (Lcho_1817): Tungsten-containing aldehyde ferredoxin oxidoreductase; Ajs_3945 (Lcho_1818): NADH-dependent dehydrogenase, NADH-binding subunit; Ajs_3946 (Lcho_1819): Conserved hypothetical protein; Ajs_3947 (Lcho_1820): Conserved hypothetical protein.
